Compound: 4-(N-Maleimido)phenyltrimethylammonium iodide
KEGG compound C13678
Also called: MPTA

[Properties]
Formula: C13H15N2O2. I
Exact mass: 358.0178
Mol weight: 358.17

[Cross-references]
CAS: 17804-54-5
PubChem: 586270
ChEBI: 34382
